Molybdopterin biosynthesis in Delftia acidovorans (strain DSM 14801 / SPH-1)

Class: Cofactor biosynthesis

Member: Cyclic pyranopterin monophosphate synthase, gene moaC (Daci_0861), UniProt A9BQ97, EC 4.6.1.17
  (8S)-3',8-cyclo-7,8-dihydroguanosine 5'-triphosphate = cyclic pyranopterin phosphate + diphosphate [RHEA:49580]
  Evidence for the pathway: by sequence model
